GP VI : Fc Epsilon R1 gamma complex (GP VI : Fc Epsilon R1 gamma complex [plasma membrane])
Signalling relations curated in SPIKE. Organism: Homo sapiens.
Generated from Reactome GP_VI___Fc_Epsilon_R1_gamma_complex__plasma_membrane_1. Matched to Reactome GP VI : phosphorylated Fc Epsilon R1 gamma complex [plasma membrane]

Complex with members: FCER1G, GP6
Member of: GP VI:Fc Epsilon R1 gamma:Collagen IV complex (complex)